UGT1A3
Type: protein
Organism: Homo sapiens
Identifier: P35503
Protein name: UDP-glucuronosyltransferase 1A3

Curated causal relations that act on it:
PRKCA (Protein kinase C alpha type) up-regulates the activity of UGT1A3 by phosphorylation at Ser43 (IDGSHWLsMREVLRE).
  Evidence (PMID 26094731; in vitro; done): Curcumin and calphostin C suppressed the activity and phosphorylation of recombinant UGT1A3 expressed in Sf9 cells. These results indicate that UGT1A3 undergoes phosphorylation, which is required for its catalytic activity. Calphostin C is a highly specific protein kinase C (PKC) inhibitor, so three predicted PKC phosphorylation sites in UGT1A3 were examined. In conclusion, phosphorylation plays an important role in UGT1A3 activity, and the serine at site 43 in UGT1A3 is most likely a phosphorylation site.